Propensity for Early Metastatic Spread in Breast Cancer: Role of Tumor Vascularization Features and Tumor Immune Infiltrate
Propensity for Early Metastatic Spread in Breast Cancer: Role of Tumor Vascularization Features and Tumor Immune Infiltrate. Mario Rosario D’Andrea, et al. Cancers (Basel). 2021 Dec;13(23):5917. PMC8657227, F2

Crosstalk between endothelial cells and pericytes during sprouting angiogenesis: The formation of newly endothelial tubules from pre-existent vessels begins with aberrations in endocytes (ECs)-pericytes (PCs) signaling networks, which induce PCs-ECs dissociation and degradation of basement membrane by mean of proteolytic activities to allow cell migration and for creating space in the matrix. New vessel maturation is characterized by pericyte recruitment, functional pericyte investment of the endothelium, and assembly of ECM components. In this context, PC release pro-angiogenic factors, such as vascular endothelial growth factor (VEGF), acid and basic fibroblast growth factor (βFGF and βFGF), transforming growth factor-β1 (TGFβ1), hypoxia-inducible factors (HIF-1 and HIF-2) and mast cell-derived metalloproteinases (MMP), leading to degradation of the basement membrane, vasodilatation, increased vessel permeability and endothelial tube formation. The recruitment of pericytes, surrounding immature sprouting vessels with consequently pericyte coverage, is mediated principally by the release of TGFβ and platelet-derived growth factor β (PDGFβ) by ECs, which activates the corresponding receptor on pericytes. Conversely to ECs, tumor cell derived PDGFβ may induce the promotion of the pericyte to fibroblast activated cells (CAF) transition, inducing tumor invasion and metastasis through paracrine TGFβ signaling and mechanical pressure. It has also been showed that the angiopoietin (Ang1 and Ang2) signaling pathway may be crucial in the PCs-ECs crosstalk. Ang1 is secreted by periendothelial cells (pericytes, fibroblasts, smooth muscle cells, macrophages) and induces vessel stabilization and pericyte coverage, while Ang2 is principally secreted by activated ECs and promotes pericytes detachment inducing ECs, sprouting and tumor cell intravasation.

Text mining of the figure suggests these Mus musculus genes: pc, Pdgfb, Ang2
